Relations of Homo sapiens alpha-D-glucose in HumanCyc, through Pathway Commons
Pathway Commons derived these pairs by rule from the database's reactions. Any PMIDs belong to those reactions, and may not test the pair.

alpha-D-glucose is produced from isomaltose [PMID 3800897, 3897250, 7906143, 20356844].
alpha-D-glucose is used to produce beta-D-glucose.